A KEGG ortholog group

[Reactions catalysed]
S-Adenosyl-L-methionine + Protein-L-arginine <=> S-Adenosyl-L-homocysteine + Protein N(omega)-methyl-L-arginine (R11216)
S-Adenosyl-L-methionine + Protein N(omega)-methyl-L-arginine <=> S-Adenosyl-L-homocysteine + Protein N(omega),N(omega)'-dimethyl-L-arginine (R11218)
2 S-Adenosyl-L-methionine + Protein-L-arginine <=> 2 S-Adenosyl-L-homocysteine + Protein N(omega),N(omega)'-dimethyl-L-arginine (R11220)

[Functional classification]
KEGG Orthology (KO) > Brite Hierarchies > Protein families: genetic information processing > Chromosome and associated proteins
Enzymes > 2. Transferases > 2.1  Transferring one-carbon groups > 2.1.1  Methyltransferases > 2.1.1.320  this ortholog
Chromosome and associated proteins > Eukaryotic type > Histone modification proteins > HMTs (histone methyltransferases) > PRMTs (protein arginine metyltransferases)

The ortholog described above: type II protein arginine methyltransferase
KEGG ortholog K19737
Symbol: PRMT9
EC: 2.1.1.320

[Genes in model organisms]
Homo sapiens (human): PRMT9
Mus musculus (house mouse): Prmt9
Rattus norvegicus (rat): Prmt9
Danio rerio (zebrafish): prmt9

[Cross-references]
GO: 0016274

[References]
Hadjikyriacou A et al. Unique Features of Human Protein Arginine Methyltransferase 9 (PRMT9) and Its Substrate RNA Splicing Factor SF3B2. J Biol Chem 290:16723-43 (2015) doi:10.1074/jbc.M115.659433
